KLHL21: pathway-derived functional interactions
Reactome functional interaction network. Organism: Homo sapiens.

KLHL21 is acted on by [catalysis] COPS2, COPS3, COPS4, COPS5, COPS6, COPS7A, COPS7B, COPS8, GPS1.
KLHL21 is acted on by [expression control] CCNT2.
KLHL21 is functionally linked, without direction, to [same complex, shared input] CAND1, CCDC22, COMMD1, NEDD8, UBE2M.
KLHL21 is functionally linked, without direction, to [same complex] CUL3, RBX1.